AminoAcids SelenocysteineMetabolism in Plasmodium falciparum
Subsystem of Plata2010_P_falciparum_iTH366 (BioModels MODEL1007060000), a genome-scale metabolic model of Plasmodium falciparum. It holds 4 reactions and 4 genes.

1. Serine-tRNA_ligase, EC 6.1.1.11
   ATP_C10H12N5O13P3 + L Serine + tRNA SeCys R -> AMP_C10H12N5O7P + Diphosphate_HO7P2 + L Seryl tRNA Sec  (cytosol)
   Genes: (PF07_0073) or (PFL0770w)

2. L-Seryl-tRNASec selenium transferase, EC 2.9.1.1
   Selenophosphate_H2O3PSe + L Seryl tRNA Sec -> H_H + Phosphate_HO4P + L Selenocysteinyl tRNA Sec  (cytosol)
   Genes: PFL0255c

3. Serine-tRNA_ligase, EC 6.1.1.11
   ATP_C10H12N5O13P3 + L Serine + tRNA Ser R -> AMP_C10H12N5O7P + Diphosphate_HO7P2 + L Seryl tRNA Ser  (cytosol)
   Genes: (PF07_0073) or (PFL0770w)

4. selenide, water dikinase, EC 2.7.9.3
   ATP_C10H12N5O13P3 + H2O_H2O + Selenide_HSe -> AMP_C10H12N5O7P + Phosphate_HO4P + Selenophosphate_H2O3PSe  (cytosol)
   Genes: PFI0505c

Genes: PF07_0073, PFL0770w, PFL0255c, PFI0505c